SynGO synapse annotation of Fgf22
GO-CAM causal activity model. Organism: Mus musculus.
Rationale: Figure 2: FGF22 knockout mice have impaired synapse maturation/differentiation. Figure 3a-d: "Overexpression of FGF22 and FGF7 in cultured hippocampal neurons leads to an increase in the clustering of VGLUT1 and VGAT puncta, respectively, on the FGF-expressing neuron (Fig. 3a). This suggests that FGF22 and FGF7 specifically promote differentiation of glutamatergic and GABAergic presynaptic terminals, respectively, as target-derived molecules." Figure 3e-j: immunofluorescence imaging of FGF22 in cultured hippocampal neurons showed co-localization with excitatory postsynapse marker protein PSD95 (DLG4). Same results for both overexpressed FGF22-EGFP and endogenous FGF22. FGF22 did not colocalize with inhibitory synapse marker proteins.. Experimental description: M&M: "Dissociated hippocampal cultures were prepared from E16.5-P0 WT, FGF22KO and FGF7KO mice as previously described" antibody: anti-FGF7 (1:100; Santa Cruz, H-73 and C-19)
Gene products: Fgf22

Annotated activities:
1. activity of Fgf22 [PMID 20505669]
   part of: regulation of synapse maturation (occurs in GABA-ergic synapse (part of hippocampal formation)) [PMID 20505669]